Formoterol Fumarate
organism not stated, Comparative Toxicogenomics Database, MeSH D000068759

Interactions in context:
- Formoterol Fumarate binds to and results in increased activity of ADRB2 protein (PMID 16908771)
